# PPM1H
Organism: Homo sapiens
Modification: dephosphorylation
Protein name: Protein phosphatase 1H

Substrates and sites (the sources may list a subunit or partner of the modifying enzyme):
CDKN1B: Thr187 [DEPOD]